1-O-octadecyl-2-acetyl-sn-glycero-3-phosphocholine + H2O = 1-O-octadecyl-sn-glycero-3-phosphocholine + acetate + H(+)
Rhea reaction RHEA:41183

Left side:
- 1-O-octadecyl-2-acetyl-sn-glycero-3-phosphocholine [2-O-acetyl-1-O-octadecyl-sn-glycero-3-phosphocholine]: CHEBI:52450; formula C28H58NO7P, charge 0; SMILES CCCCCCCCCCCCCCCCCCOC[C@H](COP(=O)([O-])OCC[N+](C)(C)C)OC(C)=O
- H2O [water]: CHEBI:15377; formula H2O, charge 0; SMILES O
Right side:
- 1-O-octadecyl-sn-glycero-3-phosphocholine: CHEBI:75216; formula C26H56NO6P, charge 0; SMILES CCCCCCCCCCCCCCCCCCOC[C@@H](O)COP(=O)([O-])OCC[N+](C)(C)C
- acetate: CHEBI:30089; formula C2H3O2, charge -1; SMILES CC(=O)[O-]
- H(+) [hydron]: CHEBI:15378; formula H, charge 1; SMILES [H+]
Reaction SMILES (left to right): CCCCCCCCCCCCCCCCCCOC[C@H](COP(=O)([O-])OCC[N+](C)(C)C)OC(C)=O.[H]O[H]>>CCCCCCCCCCCCCCCCCCOC[C@@H](O)COP(=O)([O-])OCC[N+](C)(C)C.CC(=O)[O-].[H+]
Status: approved, chemically balanced.
Gene Ontology function: GO:0003847 1-alkyl-2-acetylglycerophosphocholine esterase activity
Specific form of: a 1-O-alkyl-2-acetyl-sn-glycero-3-phosphocholine + H2O = a 1-O-alkyl-sn-glycero-3-phosphocholine + acetate + H(+) (RHEA:17777)

Enzymes curated in Swiss-Prot (5 proteins, 5 organisms):
- Homo sapiens (Human): PLA2G7, Platelet-activating factor acetylhydrolase (Q13093; physiological direction left-to-right; experimental; PMID:10504265)
- Bos taurus (Bovine): PLA2G7, Platelet-activating factor acetylhydrolase (Q28017; physiological direction left-to-right; by similarity)
- Canis lupus familiaris (Dog) (Canis familiaris): PLA2G7, Platelet-activating factor acetylhydrolase (Q28262; physiological direction left-to-right; by similarity)
- Cavia porcellus (Guinea pig): PLA2G7, Platelet-activating factor acetylhydrolase (P70683; physiological direction left-to-right; by similarity)
- Mus musculus (Mouse): Pla2g7, Platelet-activating factor acetylhydrolase (Q60963; physiological direction left-to-right; by similarity)

Literature: PMID:10504265
